# Nitrogen metabolism (PW000755, ec00910)

Organism: Escherichia coli K-12 MG1655
Source: ECMDB

## Reactions of these enzymes among the pathway's metabolites
1. Adenosine triphosphate + L-Glutamine + Ammonia => Adenosine diphosphate + Phosphate + L-Glutamine; enzyme: Glutamine synthetase (glnA)
2. L-Glutamine + Water => L-Glutamate + Ammonia (R00256; PMID 22102590); enzyme: Glutaminase 1 (glsA1), Glutaminase 2 (glsA2)
3. L-Aspartic acid => Fumaric acid + Ammonia (PMID 22102590); enzyme: Aspartate ammonia-lyase (aspA)
4. Adenosine triphosphate + L-Aspartic acid + Ammonia => Adenosine monophosphate + L-Asparagine + Pyrophosphate; enzyme: Aspartate--ammonia ligase (asnA)
5. Carbon dioxide + Water => Carbamic acid; enzyme: Carbamate kinase (arcC), Carbamate kinase-like protein yahI (yahI), Carbamate kinase-like protein yqeA (yqeA)
6. Carbonic acid <=> Carbon dioxide + Water (R00132; PMID 22102590); enzyme: Carbonic anhydrase 1 (cynT), Carbonic anhydrase 2 (can)
7. Carbon dioxide + Water => Hydrogen carbonate; enzyme: Carbonic anhydrase 1 (cynT), Carbonic anhydrase 2 (can)
8. Hydrogen carbonate + Cyanate + Hydrogen Ion => Carbamic acid; enzyme: Cyanate hydratase (cynS)
9. Hydrogen carbonate + Cyanate + Hydrogen Ion => Carbon dioxide + Carbamic acid; enzyme: Cyanate hydratase (cynS)
10. Ammonia + NAD + 3 NADP + 2 Water <=> Nitrite + NADH + 3 NADPH + 5 Hydrogen ion; enzyme: Nitrite reductase [NAD(P)H] large subunit (nirB), Nitrite reductase [NAD(P)H] small subunit (nirD)
11. Nitrite => Nitrite (PW_R002425); enzyme: Nitrite extrusion protein 1 (narK), Nitrite extrusion protein 2 (narU)
12. Nitrite + 3 NADH + 5 Hydrogen Ion => Ammonia + 2 Water + 3 NAD; enzyme: Nitrite reductase [NAD(P)H] large subunit (nirB), Nitrite reductase [NAD(P)H] small subunit (nirD)
13. L-Tryptophan => Hydrogen Ion + Indole + 2-Aminoacrylic acid; enzyme: Tryptophanase (tnaA)
14. Nitrite + 6 ferrocytochrome c + 7 Hydrogen ion + 6 Ferrocytochrome c <=> Ammonia + 6 ferricytochrome c + 2 Water + 6 Ferricytochrome c; enzyme: Cytochrome c-552 (nrfA)
15. Ammonia + 2 Water + 6 Ferricytochrome c + Ferricytochrome c <=> Nitrite + 6 Ferrocytochrome c + 6 Hydrogen ion + Ferrocytochrome c; enzyme: Cytochrome c-552 (nrfA)
16. 2 Ferricytochrome c + Nitrite + Water <=> Nitrate + 2 Ferrocytochrome c + 2 Hydrogen ion; enzyme: Nitrate reductase molybdenum cofactor assembly chaperone NarJ (narJ), Periplasmic nitrate reductase (napA), Probable nitrate reductase molybdenum cofactor assembly chaperone NarW (narW), Respiratory nitrate reductase 1 alpha chain (narG), Respiratory nitrate reductase 1 beta chain (narH), Respiratory nitrate reductase 1 gamma chain (narI), Respiratory nitrate reductase 2 alpha chain (narZ), Respiratory nitrate reductase 2 beta chain (narY), Respiratory nitrate reductase 2 gamma chain (narV)
17. Nitrate => Nitrate (PW_R002424); enzyme: Nitrite extrusion protein 1 (narK), Nitrite extrusion protein 2 (narU)

## Proteins
Aminomethyltransferase (gcvT, b2905, P27248); Asparagine synthetase B [glutamine-hydrolyzing] (asnB, b0674, P22106); Aspartate ammonia-lyase (aspA, b4139, P0AC38); Aspartate--ammonia ligase (asnA, b3744, P00963); Carbamate kinase (arcC, b0521, P37306); Carbamate kinase-like protein yahI (yahI, b0323, P77624); Carbamate kinase-like protein yqeA (yqeA, b2874, Q46807); Carbonic anhydrase 1 (cynT, b0339, P0ABE9); Carbonic anhydrase 2 (can, b0126, P61517); Cyanate hydratase (cynS, b0340, P00816); Cystathionine beta-lyase metC (metC, b3008, P06721); Cytochrome c-552 (nrfA, b4070, P0ABK9); D-amino acid dehydrogenase small subunit (dadA, b1189, P0A6J5); Diheme cytochrome c napB (napB, b2203, P0ABL3); Flavodoxin-1 (fldA, b0684, P61949); Glutamate synthase [NADPH] large chain (gltB, b3212, P09831); Glutamate synthase [NADPH] small chain (gltD, b3213, P09832); Glutaminase 1 (glsA1, b0485, P77454); Glutaminase 2 (glsA2, b1524, P0A6W0); Glutamine synthetase (glnA, b3870, P0A9C5); Hydroxylamine reductase (hcp, b0873, P75825); L-asparaginase 1 (ansA, b1767, P0A962); L-asparaginase 2 (ansB, b2957, P00805); NADP-specific glutamate dehydrogenase (gdhA, b1761, P00370); NH(3)-dependent NAD(+) synthetase (nadE, b1740, P18843); Nitrate reductase molybdenum cofactor assembly chaperone NarJ (narJ, b1226, P0AF26); Nitrite extrusion protein 1 (narK, b1223, P10903); Nitrite extrusion protein 2 (narU, b1469, P37758); Nitrite reductase [NAD(P)H] large subunit (nirB, b3365, P08201); Nitrite reductase [NAD(P)H] small subunit (nirD, b3366, P0A9I8); Periplasmic nitrate reductase (napA, b2206, P33937); Probable nitrate reductase molybdenum cofactor assembly chaperone NarW (narW, b1466, P19317); Protein malY (malY, b1622, P23256); Respiratory nitrate reductase 1 alpha chain (narG, b1224, P09152); Respiratory nitrate reductase 1 beta chain (narH, b1225, P11349); Respiratory nitrate reductase 1 gamma chain (narI, b1227, P11350); Respiratory nitrate reductase 2 alpha chain (narZ, b1468, P19319); Respiratory nitrate reductase 2 beta chain (narY, b1467, P19318); Respiratory nitrate reductase 2 gamma chain (narV, b1465, P0AF32); Tryptophanase (tnaA, b3708, P0A853)

## Metabolites
2-Aminoacrylic acid; 2-Iminopropanoate; 5,10-Methylene-THF; ADP; Adenosine monophosphate; Adenosine triphosphate; Ammonia; Carbamic acid; Carbamoylphosphate; Carbon dioxide; Carbonic acid; Cyanate; FAD; Ferricytochrome c; Ferrocytochrome c; Formic acid; Fumaric acid; Glycine; Hydrogen carbonate; Hydrogen ion; Hydroxylamine; Indole; L-Asparagine; L-Aspartic acid; L-Cystathionine; L-Glutamate; L-Glutamine; L-Homocysteine; L-Tryptophan; NAD; NADH; NADP; NADPH; Nicotinic acid adenine dinucleotide; Nitrate; Nitric oxide; Nitrite; Nitrogen; Oxoglutaric acid; Oxygen; Phosphate; Pyrophosphate; Pyruvic acid; Tetrahydrofolic acid; Water; alpha-Ketoglutarate